MNXR156107: 3 hydroxyacyl CoA dehydratase 3 hydroxy 4Z hexadecenyl CoA

Reaction: S 3 hydroxy 4Z hexadecenyl CoA (MNXM1091800) = Trans cis hexadeca 2 4 dienoyl CoA (MNXM1093135) + H2O (WATER)
Not balanced or not checked.
Compounds:
- S 3 hydroxy 4Z hexadecenyl CoA (MNXM1091800; biggM:3hhdd4coa)
- Trans cis hexadeca 2 4 dienoyl CoA (MNXM1093135; biggM:hdd4_2_coa)
- H2O (WATER; mnx:WATER), H2O, charge 0, SMILES [H]O[H]

The same reaction in each source database:
- BiGG ECOAH33 (3 hydroxyacyl CoA dehydratase 3 hydroxy 4Z hexadecenyl CoA): H2O H2O + Trans cis hexadeca 2 4 dienoyl CoA = S  3 hydroxy  4Z  hexadecenyl CoA
